MNXR190038: selenocysteine lyase

Reaction: L-alanine + hydrogenselenide + A = AH2 + L-selenocysteine
Not balanced or not checked.
Compounds:
- L-alanine (MNXM1105732; chebi:57972), C3H7NO2, charge 0, SMILES C[C@H]([NH3+])C(=O)[O-]
- hydrogenselenide (MNXM1368697; chebi:29317), HSe, charge -1, SMILES [H][Se-]
- A (MNXM35; chebi:13193), H4*, charge 0, SMILES [H][*]([H])([H])[H]
- AH2 (MNXM1105763; chebi:17499), H4*, charge 0, SMILES [H][*]([H])([H])[H]
- L-selenocysteine (MNXM732923; chebi:57843), C3H7NO2Se, charge 0, SMILES [NH3+][C@@H](C[SeH])C(=O)[O-]
EC numbers: 4.4.1.16 (selenocysteine lyase)

The same reaction in each source database:
- Rhea 11632: L-selenocysteine + AH2 = hydrogenselenide + L-alanine + A + H(+)
